MNXR102432: EX pdima LPAREN e RPAREN

Reaction: Phthiocerol dimycocerosate A (Mtb) (MNXM7674) [side 1] = Phthiocerol dimycocerosate A (Mtb) (MNXM7674) [side 2]
Mass and charge balanced. Transport between compartments.
Compounds:
- Phthiocerol dimycocerosate A (Mtb) (MNXM7674; biggM:pdima)

The same reaction in each source database:
- BiGG EX_pdima_e (EX pdima LPAREN e RPAREN): Phthiocerol dimycocerosate A (Mtb) [model boundary] = Phthiocerol dimycocerosate A (Mtb) [extracellular]
- BiGG PDIMAT (Pdima translocase): Phthiocerol dimycocerosate A (Mtb) [extracellular] = Phthiocerol dimycocerosate A (Mtb) [cytosol]
- ModelSEED rxn10837 (pdima translocase; PDIMAT): phthiocerol dimycocerosate A (Mtb) [inside] = phthiocerol dimycocerosate A (Mtb) [outside]
